Left side:
- tetradecanoyl-CoA [myristoyl-CoA(4−)]: CHEBI:57385; formula C35H58N7O17P3S, charge -4; SMILES CCCCCCCCCCCCCC(=O)SCCNC(=O)CCNC(=O)[C@H](O)C(C)(C)COP(=O)([O-])OP(=O)([O-])OC[C@H]1O[C@@H](n2cnc3c(N)ncnc32)[C@H](O)[C@@H]1OP(=O)([O-])[O-]
- oxidized [electron-transfer flavoprotein]: GENERIC:10685; reactive part FAD (CHEBI:57692)
- H(+) [hydron]: CHEBI:15378; formula H, charge 1; SMILES [H+]
Right side:
- (2E)-tetradecenoyl-CoA [trans-tetradec-2-enoyl-CoA(4−)]: CHEBI:61405; formula C35H56N7O17P3S, charge -4; SMILES CCCCCCCCCCC/C=C/C(=O)SCCNC(=O)CCNC(=O)[C@H](O)C(C)(C)COP(=O)([O-])OP(=O)([O-])OC[C@H]1O[C@@H](n2cnc3c(N)ncnc32)[C@H](O)[C@@H]1OP(=O)([O-])[O-]
- reduced [electron-transfer flavoprotein]: GENERIC:10686; reactive part FADH2 (CHEBI:58307)
Reaction SMILES (left to right): CCCCCCCCCCCCCC(=O)SCCNC(=O)CCNC(=O)[C@H](O)C(C)(C)COP(=O)([O-])OP(=O)([O-])OC[C@H]1O[C@@H](N2C=NC3=C2N=CN=C3N)[C@H](O)[C@@H]1OP(=O)([O-])[O-].CC1=CC2=C(C=C1C)N(C[C@H](O)[C@H](O)[C@H](O)COP(=O)([O-])OP(=O)([O-])OC[C@H]1O[C@@H](N3C=NC4=C3N=CN=C4N)[C@H](O)[C@@H]1O)C1=NC(=O)[N-]C(=O)C1=N2.[H+]>>CCCCCCCCCCC/C=C/C(=O)SCCNC(=O)CCNC(=O)[C@H](O)C(C)(C)COP(=O)([O-])OP(=O)([O-])OC[C@H]1O[C@@H](N2C=NC3=C(N)N=CN=C32)[C@H](O)[C@@H]1OP(=O)([O-])[O-].CC1=CC2=C(C=C1C)N(C[C@H](O)[C@H](O)[C@H](O)COP(=O)([O-])OP(=O)([O-])OC[C@H]1O[C@@H](N3C=NC4=C3N=CN=C4N)[C@H](O)[C@@H]1O)C1=C(N2)C(=O)NC(=O)N1
Status: approved, chemically balanced.

Enzymes curated in Swiss-Prot (20 proteins, 7 organisms):
- Homo sapiens (Human): ACADM, Medium-chain specific acyl-CoA dehydrogenase, mitochondrial (P11310; physiological direction left-to-right; experimental; PMID:21237683, PMID:8823175); ACADL, Long-chain specific acyl-CoA dehydrogenase, mitochondrial (P28330; physiological direction left-to-right; experimental; PMID:21237683, PMID:32389575, PMID:8823175); ACADVL, Very long-chain acyl-CoA dehydrogenase, mitochondrial (P49748; physiological direction left-to-right; experimental; PMID:21237683, PMID:9839948); ACAD9, Complex I assembly factor ACAD9, mitochondrial (Q9H845; physiological direction left-to-right; experimental; PMID:21237683, PMID:24158852)
- Rattus norvegicus (Rat): Acad9, Complex I assembly factor ACAD9, mitochondrial (B1WC61; physiological direction left-to-right; by similarity); Acadm, Medium-chain specific acyl-CoA dehydrogenase, mitochondrial (P08503; physiological direction left-to-right; by similarity); Acadl, Long-chain specific acyl-CoA dehydrogenase, mitochondrial (P15650; physiological direction left-to-right; experimental; PMID:15466478, PMID:3968063); Acadvl, Very long-chain specific acyl-CoA dehydrogenase, mitochondrial (P45953; physiological direction left-to-right; experimental; PMID:1730632)
- Bos taurus (Bovine): ACADVL, Very long-chain specific acyl-CoA dehydrogenase, mitochondrial (P48818; physiological direction left-to-right; by similarity); ACADM, Medium-chain specific acyl-CoA dehydrogenase, mitochondrial (Q3SZB4; physiological direction left-to-right; by similarity)
- Macaca fascicularis (Crab-eating macaque) (Cynomolgus monkey): ACADL, Long-chain specific acyl-CoA dehydrogenase, mitochondrial (Q60HI0; physiological direction left-to-right; by similarity); ACADVL, Very long-chain specific acyl-CoA dehydrogenase, mitochondrial (Q8HXY7; physiological direction left-to-right; by similarity); ACADM, Medium-chain specific acyl-CoA dehydrogenase, mitochondrial (Q8HXY8; physiological direction left-to-right; by similarity)
- Mus musculus (Mouse): Acadm, Medium-chain specific acyl-CoA dehydrogenase, mitochondrial (P45952; physiological direction left-to-right; by similarity); Acadvl, Very long-chain specific acyl-CoA dehydrogenase, mitochondrial (P50544; physiological direction left-to-right; by similarity); Acadl, Long-chain specific acyl-CoA dehydrogenase, mitochondrial (P51174; physiological direction left-to-right; by similarity); Acad9, Complex I assembly factor ACAD9, mitochondrial (Q8JZN5; physiological direction left-to-right; by similarity)
- Pan troglodytes (Chimpanzee): ACADM, Medium-chain specific acyl-CoA dehydrogenase, mitochondrial (A5A6I0; physiological direction left-to-right; by similarity)
- Sus scrofa (Pig): ACADM, Medium-chain specific acyl-CoA dehydrogenase, mitochondrial (P41367; physiological direction left-to-right; by similarity); ACADL, Long-chain specific acyl-CoA dehydrogenase, mitochondrial (P79274; physiological direction left-to-right; by similarity)

Literature: PMID:9839948, PMID:15466478, PMID:17374501, PMID:8823175, PMID:21237683

These participants make up RHEA:47316: tetradecanoyl-CoA + oxidized [electron-transfer flavoprotein] + H(+) = (2E)-tetradecenoyl-CoA + reduced [electron-transfer flavoprotein]
Gene Ontology function: GO:0004466 long-chain fatty acyl-CoA dehydrogenase activity
Specific form of: a long-chain 2,3-saturated fatty acyl-CoA + oxidized [electron-transfer flavoprotein] + H(+) = a long-chain (2E)-enoyl-CoA + reduced [electron-transfer flavoprotein] (RHEA:17721)
